Reactions and enzymes of one metabolic pathway
- UDP-N-acetylglucosamine 4,6-dehydratase (configuration-inverting) (EC 4.2.1.115): UDP-N-acetyl-alpha-D-glucosamine = UDP-2-acetamido-2,6-dideoxy-beta-L-arabino-hex-4-ulose + H2O
   note: natural substrates
   ids: MetaCyc RXN-9998; SABIO-RK 14430; BRENDA BR49016
- no enzyme assigned; UDP-2-acetamido-2,6-beta-L-arabino-hexul-4-ose reductase (EC 1.1.1.367): UDP-2-acetamido-2,6-dideoxy-beta-L-talose + NADP+ = UDP-2-acetamido-2,6-beta-L-arabino-hexul-4-ose + NADPH + H+
   note: natural substrates
   ids: MetaCyc RXN-14760; BRENDA BR50928
- no enzyme assigned: UDP-2-acetamido-2,6-dideoxy-beta-L-talose + NAD+ = UDP-2-acetamido-2,6-beta-L-arabino-hexul-4-ose + NADH + H+
   note: natural substrates
   ids: MetaCyc RXN-14760_WOP; BRENDA BR50928_WOP
- UDP-N-acetyl-L-fucosamine synthase (EC 5.1.3.28): UDP-2-acetamido-2,6-dideoxy-beta-L-talose = UDP-N-acetyl-beta-L-fucosamine
   note: natural substrates
   ids: MetaCyc RXN-14761; BRENDA BR51005
- no enzyme assigned;  (EC 1.1.1); UDP-2-acetamido-2,6-beta-L-arabino-hexul-4-ose reductase (EC 1.1.1.367): UDP-2-acetamido-2,6-dideoxy-beta-L-arabino-hexos-4-ulose <=> UDP-2-acetamido-2,6-dideoxy-beta-L-lyxo-4-hexulose
   note: natural substrates
   ids: MetaCyc RXN-14759
Gene names in square brackets are Swiss-Prot proteins with that EC number.

Pathway: UDP-N-acetyl-beta-L-fucosamine biosynthesis (MetaCyc pathway; reactions matched in BKMS-react)